Kinetic measurements of one enzymatic reaction
Mus musculus: uridine phosphorylase (EC 2.4.2.3), Upp2 (Q8CGR7). Source: INHIBITION BY 5-AZAURACIL OF THE URIDINE PHOSPHORYLASE AND DEOXYURIDINE PHOSPHORYLASE ACTIVITIES IN CELL-FREE EXTRACT OF MOUSE LIVER (PMID 14156740).
  - forward direction; tissue liver; rate law Michaelis-Menten; pH 7.4, 37 °C; Km(Uridine) 0.00013 M, concentration(Uridine) 0.0001 to 0.001 M, concentration(Phosphate) 0.005 M
  - forward direction; tissue liver; inhibited by 5-Azauracil; rate law Noncompetitive inhibition; pH 7.4, 37 °C; concentration(5-Azauracil) 0.0002 to 0.0004 M, Ki(5-Azauracil) 0.0005 to 0.00055 M, concentration(Phosphate) 0.005 M, Km(Uridine) 0.00013 M, concentration(Uridine) 0.0001 to 0.001 M

Reaction: Phosphate + Uridine <-> Uracil + alpha-D-Ribose 1-phosphate (SABIO-RK)